Relations of Homo sapiens CDKN1C in Comparative Toxicogenomics Database, through Pathway Commons
Gene-to-gene relations here were derived automatically, often by joining two papers through a shared chemical. They need not mean that one gene acts on the other.

CDKN1C changes the state of PARP1 [PMID 26390243].
CDKN1C has its expression controlled by INS [PMID 28628672]; NOG [PMID 27188386]; PPARA [PMID 19710929]; TGFB1 [PMID 30165855].
CDKN1C is affected by 1-chloro-2,4-dinitrobenzene [PMID 20146380]; 17beta-estradiol [PMID 22064387, 22217510, 23019147, 23094148, 25321415, 30165855 and 2 more]; 2,2',5,5'-tetrachlorobiphenyl [PMID 36804509]; 2,3,7,8-tetrachlorodibenzodioxine [PMID 16443690, 19465110, 19684285, 28922406, 33956508]; 3-isobutyl-1-methyl-7H-xanthine [PMID 28628672]; 4-hydroxynon-2-enal [PMID 12419474]; 4-nonylphenol [PMID 26027920]; 5-aza-2'-deoxycytidine [PMID 17145863, 17417771, 18454857, 19194470]; 5-azacytidine [PMID 19194470]; 9-cis-retinoic acid [PMID 15982314]; Arsenic [PMID 25304211]; BKM120 [PMID 36139627]; Copper [PMID 20931265, 20971185, 24690739]; Lactic Acid [PMID 30851411]; Licochalcone B [PMID 33647349]; Resveratrol [PMID 12569576, 20878097]; Rosiglitazone [PMID 20847119]; Selenium [PMID 19244175]; Zinc deficiency [PMID 16979875, 19071009]; all-trans-4-oxoretinoic acid [PMID 15982314]; all-trans-retinoic acid [PMID 15982314, 23724009]; atrazine [PMID 18585445, 22378314]; benzo[a]pyrene [PMID 20064835, 21839799, 27901495, 35870112]; benzo[a]pyrene diol epoxide I [PMID 19150397, 20018196]; berberine [PMID 26478571].
CDKN1C is affected by beta-naphthoflavone [PMID 32858204]; bis(2-ethylhexyl) phthalate [PMID 31163220]; bisphenol A [PMID 26027920, 28582417, 28628672]; butanal [PMID 26079696]; calycosin [PMID 24455688]; cisplatin [PMID 27392435]; copper(II) sulfate [PMID 19549813]; coumestrol [PMID 19167446]; crocidolite asbestos [PMID 25351596]; cyclosporin A [PMID 27989131]; cytarabine [PMID 21198554]; dexamethasone [PMID 21041162, 22064387, 28628672]; diazinon [PMID 22964155]; diethylstilbestrol [PMID 15766595, 21041162]; dinophysistoxin 1 [PMID 21853993, 28939011]; dioxygen [PMID 17914565, 20042640, 26516004]; disodium selenite [PMID 16705456]; disulfiram [PMID 24690739]; divanadium pentaoxide [PMID 17459161]; dorsomorphin [PMID 27188386]; doxorubicin [PMID 29803840]; formaldehyde [PMID 17938736]; genistein [PMID 22228119, 23019147, 31593742]; harmine [PMID 25751815]; hydrogen peroxide [PMID 20044591, 21179406].
CDKN1C is affected by hydroquinone [PMID 31256213]; indometacin [PMID 28628672]; isotretinoin [PMID 15982314]; lamivudine [PMID 15784690]; linalool [PMID 19922762]; lipopolysaccharide [PMID 18192897]; lithium chloride [PMID 17440966]; menadione [PMID 20044591]; methylmercury chloride [PMID 23179753, 28001369]; methylselenol [PMID 19625696]; nickel atom [PMID 24768652, 25583101]; norethisterone acetate [PMID 22217510]; paracetamol [PMID 21420995, 25064622, 25458485]; pentanal [PMID 26079696]; phorbol 13-acetate 12-myristate [PMID 16979875]; pioglitazone [PMID 20847119]; pirinixic acid [PMID 19710929]; progesterone [PMID 22064387]; quercetin [PMID 14715546, 27514524]; reactive oxygen species [PMID 25800948]; silicon dioxide [PMID 25351596, 25895662]; simvastatin [PMID 17428261]; sodium dodecyl sulfate [PMID 31734321]; sotorasib [PMID 36139627]; sulforaphane [PMID 31838189].
CDKN1C is affected by tert-butyl hydroperoxide [PMID 12419474, 20847119]; theophylline [PMID 16083514]; thimerosal [PMID 27188386]; thiosemicarbazone [PMID 20931265]; trametinib [PMID 36139627]; trichostatin A [PMID 26272509, 27188386]; triclosan [PMID 30510588]; troglitazone [PMID 20847119]; valproic acid [PMID 22083351, 23179753, 25064622, 25979313, 27188386, 28001369 and 2 more]; vorinostat [PMID 17417771, 22083351, 27188386]; zearalenone [PMID 28965971]; zidovudine [PMID 15784690]; zoledronic acid [PMID 20977926].
CDKN1C is in a complex with PPARG.